Relations of Homo sapiens ST6GAL1 in Recon X, through Pathway Commons
Pathway Commons derived these pairs by rule from the database's reactions. Any PMIDs belong to those reactions, and may not test the pair.

ST6GAL1 catalyses a step that follows the step catalysed by B4GALT1 [PMID 4723915, 8027041, 9597550, 9857011, 12763019]; B4GALT5 [PMID 8027041, 9597550]; SLC35A1 [PMID 2373995, 8027041, 9010752, 9644260, 12235148, 12603328 and 6 more].
ST6GAL1 catalyses a step that precedes the step catalysed by CHPT1 [PMID 8027041, 10191259, 12221122]; SLC35A1 [PMID 2373995, 8027041, 9010752, 9644260, 12235148, 12603328 and 6 more].
ST6GAL1 controls consumption of CMP-N-acetyl-beta-neuraminate(2-) [PMID 849932, 2373995, 4723915, 8027041, 12235148, 12603328 and 6 more].
ST6GAL1 controls production of cytidine 5'-monophosphate(2-) [PMID 849932, 2373995, 4723915, 8027041, 12235148, 12603328 and 5 more].